Corynebacterium tuberculostearicum strain DSM 44922 (BioModels MODEL2407310001): Glutathione metabolism
Organism: Corynebacterium tuberculostearicum
6 reactions and 9 genes.
The model assigns no subsystems; reactions are grouped by the KEGG pathway of their KEGG reaction, so a group may be only a fragment of its pathway.

- Cys Gly + H2O -> L-Cysteine + Glycine in the cytosol. Alanyl aminopeptidase (cys-gly) (EC 3.4.11.1, 3.4.11.2, 3.4.11.23, 3.4.13.-, 3.4.13.18), encoded by WP_179386559.1 or WP_179386738.1 or WP_179386892.1 or (WP_150850661.1 and WP_179387310.1).
- L-Glutamate + L-Cysteine + ATP -> acyl phosphate + Phosphate + ADP + H+ in the cytosol. Gamma-glutamylcysteine synthetase (EC 6.3.2.2), encoded by WP_179387015.1.
- 6-Phospho-D-gluconate + NADP+ -> CO2 + NADPH + D-Ribulose 5-phosphate in the cytosol. Phosphogluconate dehydrogenase (EC 1.1.1.351, 1.1.1.44), encoded by WP_179386491.1.
- Oxidized glutathione + H+ + NADPH <-> 2 Reduced glutathione + NADP+ in the cytosol. Glutathione oxidoreductase (EC 1.8.1.7), encoded by WP_179386640.1.
- Reduced glutathione + H2O -> Cys Gly + L-Glutamate in the periplasm. Glutathione hydralase (periplasmic) (EC 3.4.19.13), no gene assigned.
- Isocitrate + NADP+ <-> 2-Oxoglutarate + CO2 + NADPH in the cytosol. Isocitrate dehydrogenase (NADP) (EC 1.1.1.42), encoded by WP_179387428.1.

Genes: WP_179386559.1, WP_179386738.1, WP_179386892.1, WP_150850661.1, WP_179387310.1, WP_179386491.1, WP_179386640.1, WP_179387428.1, WP_179387015.1